SynGO synapse annotation of Begain
GO-CAM causal activity model. Organism: Rattus norvegicus.
Rationale: Fig. 3: coimmunoprecipitation with PSD-95 and SAPAP, colocalization with PSD-95 in rat hippocampal neurons. Note: BEGAIN was cloned by Yeast Two-hybrid Screening using the SH3 and GK domains of PSD-95 as bait. 13/4/2017 Pim - hotspots of PSD-95 are interpreted as synapses for this annotation.. Experimental description: BAGAIN was cloned form a rat brain yeast two-hybrid library, experiments with cultured neurons are from rat. Crude synaptosomes for immunoprecipitation were prepared from rat brains. These experiments are featured in Fig. 3 Literal form M&M Coimmunoprecipitation-Crude synaptosomes were prepared from four rat brains. Literal from Fiure 3 legend C, colocalization of BEGAIN with PSD-95/SAP90 in rat primary cultured hippocampal neurons. Rat hippocampal neurons were double-stained with the polyclonal anti-BEGAIN and monoclonal anti-PSD-95/SAP90 antibodies.
Gene products: Begain

Annotated activities:
1. activity of Begain [cell-based assay, direct assay, immunodetection assay, wide-field fluorescence microscopy: PMID 9756850]
   occurs in: postsynapse (part of glutamatergic synapse (part of hippocampal formation)) [PMID 9756850]
2. activity of Begain [cell-based assay, direct assay, immunodetection assay, wide-field fluorescence microscopy: PMID 9756850]
   occurs in: postsynapse (part of glutamatergic synapse (part of brain)) [PMID 9756850]